mir423 PMID:28411267
GO-CAM causal activity model. Organism: Mus musculus.
Gene products: Akt1, Fam3a, Mir423, Nfe2

Activities:
1. activity of Mir423 [PMID 28411267]
   is causally upstream of or within glucose metabolic process [PMID 28411267]; lipid metabolic process [PMID 28411267]; triglyceride metabolic process [PMID 28411267]
2. activity of Mir423 [PMID 28411267]
   input: Fam3a [PMID 28411267]
   part of: miRNA-mediated post-transcriptional gene silencing [PMID 28411267]
3. activity of Mir423 [PMID 28411267]
   input: Fam3a [PMID 28411267]
   is causally upstream of or within, negative effect (-) gene expression [PMID 28411267]
4. activity of Mir423 [PMID 28411267]
   input: Akt1 [PMID 28411267]
   is causally upstream of or within, negative effect (-) protein phosphorylation [PMID 28411267]
5. activity of Mir423 [PMID 28411267]
   is causally upstream of or within, negative effect (-) negative regulation of phosphatidylinositol 3-kinase/protein kinase B signal transduction [PMID 28411267]
6. activity of Mir423 [PMID 28411267]
   is causally upstream of or within response to insulin [PMID 28411267]
7. activity of Mir423 [PMID 28411267]
   is causally upstream of or within gene expression [PMID 28411267]
8. activity of Nfe2 [PMID 28411267]
   is causally upstream of or within gene expression [PMID 28411267]
Other statements:
- Akt1
- Fam3a
- Mir423
- Nfe2
- gene expression
- molecular_function
- negative regulation of phosphatidylinositol 3-kinase/protein kinase B signal transduction
- protein phosphorylation
- response to insulin